Caption: Regulation of sphingolipid biosynthesis. Details of these processes and abbreviations are described in the text. Briefly, ceramide is formed from L-serine and palmitoyl CoA via de novo pathway. Ceramide can also be formed from SM hydrolysis by SMase, glucosyl ceramide hydrolysis by Glucocerebrosidase and from sphingosine by ceramide synthase. Sphingolipid metabolites are depicted in box and enzymes are shown outside the box. Some pharmacological inhibitors of sphingolipid biosynthetic enzymes are also shown.
Paper: Role of ceramide in diabetes mellitus: evidence and mechanisms. Sehamuddin Galadari, et al. Lipids Health Dis. 2013;12:98-98. PMC3716967, F2
Pathway figure: Regulation of sphingolipid biosynthesis
